Reaction: 7,12-Decaketide intermediate 1 + H2O = 3,5,7,9,11,13,15,17,19-Nonaoxo-eicosanoyl-[acp]
Not balanced or not checked.

The same reaction in each source database:
- KEGG: 3,5,7,9,11,13,15,17,19-Nonaoxo-eicosanoyl-[acp] <=> 7,12-Decaketide intermediate 1 + H2O
- ModelSEED: 3,5,7,9,11,13,15,17,19-Nonaoxo-eicosanoyl-[acp] = H2O + 7,12-Decaketide intermediate 1

Names: R09268
EC numbers: 4.2.1.-
Source identifiers: KEGG R09268, ModelSEED rxn16128
MetaNetX MNXR139684
